Reaction: Torasemide-M3 [side 1] = Torasemide-M3 [side 2]
Mass and charge balanced. Transport between compartments.
Compounds:
- Torasemide-M3 (MNXM1094049; biggM:protein)

The same reaction in each source database:
- BiGG: Torasemide-M3 [model boundary] = Torasemide-M3 [cytosol]

Names: DM PROTEIN

Source identifiers: BiGG DM_protein_c
MetaNetX MNXR155951
